Organism: Solanum chilense (Tomato) (Lycopersicon chilense)

Sub-pathway: S-adenosylmethioninamine from S-adenosyl-L-methionine
Step 1 of 1: S-adenosylmethionine decarboxylase proenzyme, gene SAMDC, UniProt Q38IY3, EC 4.1.1.50
  S-adenosyl-L-methionine + H(+) = S-adenosyl 3-(methylsulfanyl)propylamine + CO2 [RHEA:15981]
  Cofactors: pyruvate

Pathway: S-adenosylmethioninamine biosynthesis (amine and polyamine biosynthesis) in Solanum chilense (Tomato) (Lycopersicon chilense).
